ARAP3
Organism: Homo sapiens

Complexes listed under this subunit:
- ARAP3 x2 [PDB; PDB:5jd0, PDB:7a9b]